# B3GALNT1 (UDP-GalNAc:beta-1,3-N-acetylgalactosaminyltransferase 1, O75752), Homo sapiens

Lipid metabolism enzyme curated in SwissLipids (SLP:000000789). Curated reactions: 1.

1. Ganglioside Gb3 (d18:1) + UDP-N-acetyl-alpha-D-galactosamine => H+ + N-acetyl-β-D-galactosaminyl-(1→3)-α-D-galactosyl-(1→4)-β-D-galactosyl-(1→4)-β-D-glucosyl-(1↔1)-ceramide + UDP (RHEA:22253)